Pathway figure: MicroRNA-1305 Inhibits the Stemness of LCSCs and Tumorigenesis by Repressing the UBE2T-Dependent Akt-Signaling Pathway
Paper: MicroRNA-1305 Inhibits the Stemness of LCSCs and Tumorigenesis by Repressing the UBE2T-Dependent Akt-Signaling Pathway. Xiaoyong Wei, et al. Mol Ther Nucleic Acids. 2019 Jun 7;16:721-732. PMC6535505, Figure 7
Text mining of the figure suggests these Homo sapiens genes: AKT2, AKT3, AKT1, GSK3B, UBE2T

Caption: The Regulatory Mechanism of miR-1305 in the Self-Renewal and Proliferation of LCSCsmiR-1305 can downregulate the Akt-signaling pathway mediated by UBE2T, thus inhibiting the proliferation, colony formation, sphere formation, and tumorigenic potential of LCSCs.
